GPCRs, orphan
Mus musculus pathway, WikiPathways WP1398
Classified as: G protein mediated signaling pathway

Orphan GPCRs that had no Gene Ontology annotations in 2013.


Also drawn, without a connecting line: Gpr107; Gpr108; Gpr111 (Adgrf2); Gpr112 (Adgrg4); Gpr116 (Adgrf5); Gpr137; Gpr137b; Gpr137c; Gpr155; Gpr161; Gpr165; Gpr172b (Slc52a2); Gpr175 (Tpra1); Gpr177 (Wls); Gpr179; Gpr180; Gpr31c (Gpr31b); Gpr4; Gpr89 (Gphr); Gprc2a-rs5 (Vmn2r-ps54)

Genes and proteins (20): Gpr107, Gpr108, Gphr, Gpr137, Adgrg4, Gpr4, Gpr165, Wls, Gpr137c, Gpr180, Gpr155, Gpr137b, Slc52a2, Gpr161, Adgrf2, Vmn2r-ps54, Adgrf5, Gpr31b, Gpr179, Tpra1

Diagram labels: Orphan GPCRs - No GO Annotation
Notes on components:
- Gpr107: G protein-coupled receptor 107
- Gpr108: G protein-coupled receptor 108
- Gpr89 (Gphr): G protein-coupled receptor 89
- Gpr137: Putative uncharacterized protein (Fragment)
- Gpr112 (Adgrg4): G protein-coupled receptor 112
- Gpr4: G protein-coupled receptor 4
- Gpr165: G protein-coupled receptor 165
- Gpr177 (Wls): Isoform 1 of Integral membrane protein GPR177
- Gpr137c: G protein-coupled receptor 137C
- Gpr180: Integral membrane protein GPR180
- Gpr155: cdna:known chromosome:NCBIM37:2:73181514:73224455:-1
- Gpr137b: cdna:known chromosome:NCBIM37:13:12709610:12742553:-1
- Gpr172b (Slc52a2): Isoform 1 of Porcine endogenous retrovirus A receptor 2 homolog
- Gpr161: G protein-coupled receptor RE2
- Gpr137b: Integral membrane protein GPR137B
- Gpr111 (Adgrf2): Putative uncharacterized protein
- Gprc2a-rs5 (Vmn2r-ps54): ’G protein-coupled receptor, family C, group 2, member A, related sequence 5’
- Gpr116 (Adgrf5): G protein-coupled receptor 116
- Gpr31c (Gpr31b): cdna:known chromosome:NCBIM37:17:13244187:13245146:-1
- Gpr179: G protein-coupled receptor 179
- Gpr175 (Tpra1): Integral membrane protein GPR175